Staphylococcal HlgB activation of NF-kappa-B via AMFR and TAB3 (Human-Staphylococcus Aureus)
GO-CAM causal activity model. Organism: Homo sapiens, Staphylococcus aureus subsp. aureus NCTC 8325.
Gene products: AMFR, CHUK, MAP3K7, TAB3, hlgB

Steps, upstream to downstream:
1. molecular adaptor activity, enabled by hlgB [direct assay: PMID 36593296]
   input: AMFR [PMID 36593296]
   occurs in: host cell endoplasmic reticulum [PMID 36593296]
   part of: symbiont-mediated perturbation of host NF-kappaB cascade [PMID 36593296]
   directly positively regulates (+) step 2 (AMFR ubiquitin protein ligase activity) [direct assay: PMID 15327770]

2. ubiquitin protein ligase activity, enabled by AMFR [direct assay: PMID 28604676]
   input: TAB3 [PMID 36593296]
   occurs in: endoplasmic reticulum membrane [PMID 11724934]
   part of: protein K27-linked ubiquitination (part of non-canonical NF-kappaB signal transduction) [PMID 15327770]
   directly positively regulates (+) step 3 (TAB3 molecular adaptor activity) [direct assay: PMID 28604676]

3. molecular adaptor activity, enabled by TAB3 [direct assay: PMID 15327770]
   input: MAP3K7 [PMID 15327770]
   occurs in: endoplasmic reticulum [PMID 15327770]
   part of: non-canonical NF-kappaB signal transduction [PMID 15327770]
   directly positively regulates (+) step 4 (MAP3K7 MAP kinase activity) [direct assay: PMID 15327770]

4. MAP kinase activity, enabled by MAP3K7 [direct assay: PMID 11865055]
   input: CHUK [PMID 11460167]
   occurs in: cytoplasm [PMID 19675569]
   part of: canonical NF-kappaB signal transduction [PMID 19675569]